Category: class f frizzled
Organism: Homo sapiens
Source: GPCRdb, functional category of intercellular communication
Parent category: receptor

Members (11):
FZD1, FZD10, FZD2, FZD3, FZD4, FZD5, FZD6, FZD7, FZD8, FZD9, SMO